superpathway of acylsucrose biosynthesis (cultivated tomato) (part 2 of 3)

Organisms with evidence: Solanum lycopersicum, Solanum pennellii
Source: PlantCyc 17.0

Reaction steps (part 2 of 3):
11. 3-(2-methylbutanoyl)-4-(3-methylbutanoyl)sucrose + 3-methylbutanoyl-CoA => 3-(2-methylbutanoyl)-3',4-di(3-methylbutanoyl)sucrose + coenzyme A (EC 2.3.1; RXN18C3-34)
   enzyme: sucrose 3-(2-methyl)butyryl-4-isovaleroyl-3'-isovaleroyltransferase [Solanum lycopersicum], encoded by ASAT3; evidence: PMID 16616872, 25862303, 26715757. Note: A forward genetic screen of the cultivated Solanum lycopersicum M82 and introgression lines of Solanum lycopersicum M82 and Solanum pennellii LA0716 allowed to identify the acyltransferase (ASAT3) of the BAHD family located on chromosome 11 which is able to decorate the backbone of sucrose at the 3'-position of the furanose moiety. The orthologous gene to the Solanum lycopersicum ASAT3 encoded acyltransferase in Solanum pennellii, also referred to as ASAT3, has an altered activity and is unable to acylate any position of the furanose ring. The gene ASAT3 encoding the 3'-O-acyltransferase was highly expressed in trichomes of type I/IV which was verified by RT-PCR and a green fluorescent protein-β-glucuronidase (GFP-GUS) fusion protein. The molecular function of the ASAT3 encoded protein was demonstrated in various ways. RNAi silenced plants of Solanum lycopersicum with gradually reduced ASAT3 expression and subsequent metabolic profiling revealed a strong reduction of the overall acylsucrose production and acylsucroses lacking the acylation at the furanose 3'-position. The introduction of the ASAT3 gene in introgression lines of Solanum lycopersicum and Solanum pennellii restored both the quantity and diversity of acylsucroses bearing acylgroups at the 3'-position of furanose similar to the metabolic profile found in the cultivated Solanum lycopsersicum M82 species. Finally, recombinant proteins generated by expressing ASAT3 in E. coli showed the capability to acylate diacylsucroses at the 3'-position of furanose with isovaleryl-CoA forming sucrose-3-decanoyl-4-isoveleroyl-3'-isovalerate from sucrose-3-decanoyl-4-isovalerate, sucrose-3-isobutanoyl-4-isovaleroyl-3'-isovalerate from sucrose-3-isobutanoyl-4-isovalerate, sucrose-3-lauroyl-4-isovaleroyl-3'-isovalerate from sucrose-3-lauroyl-4-isovalerate and sucrose-3-(2-methyl)butyryl-4-isovaleroyl-3'-isovalerate from sucrose-3-(2-methyl)butyryl-4-isovalerate. Investigation of products obtained with Solanum lycopersicum ASAT3, various acyl-CoA's and sucrose-3-lauroyl-4-isovalerate also showed that sucrose 3-lauroyl-4-isovaleroyl-3'-acetate, sucrose 3-lauroyl-4-isovaleroyl-3'-isobutyrate and sucrose 3-lauroyl-4-isovaleroyl-3'-(2-methyl)butyrate were formed. However, the collision-induced dissociation mass spectrometry used for product identification does not provide information about where acyl groups specifically bind on the sucrose frame and remains to be verified. In addition, in vitro experiments with all four acyltransferases (ASAT1-4) in the assay showed that the respective enzymes act in a determined order on sucrose when fed with various acyl-CoA's and produce the main acylsucrose metabolites found in Solanum lycopersicum M82.
   enzyme: sucrose 3-(2-methyl)butyryl-4-isovaleroyl-3'-isovaleroyltransferase, encoded by ASAT3-P; evidence: PMID 25862303. Note: A number of ASAT3-like genes have been identified in the genome of Solanum habrochaites in various accessions indicating that the encoded acyltransferases are responsible for the diversity of acylsucroses with a broad scope of acylation pattern in the furanose moiety of the sucrose backbone [PMID 23054567, 25862303]. The accession 1777 of Solanum habrochaites expressed two ASAT3 genes, one which fell in a gene cluster of a phylogenetic tree characterized by primarily pyranose (P) acylation, i.e. ASAT3-P and one (ASAT3-F) which was able to decorate the furanose (F) moiety in the diverse acylsucroses found in this species. The molecular function of the ASAT3-P gene encoding protein was investigated in in vitro assays with recombinant enzyme purified from the heterologous host E. coli. It could be shown that ASAT3-P was able to acylate the 2-position of the pyranose ring of sucrose-4-isovalerate using isovaleryl-CoA as acyl donor forming sucrose-2,4-diisovalerate in the process. Furthermore, it appears that the ASAT3-P enzyme of the accession 1777 expresses probably an double activity by subsequent acylation of sucrose-3-(2-methyl)butyryl-4-isovalerate with isovaleryl-CoA generating sucrose-3-(2-methyl)butyryl-4-isovaleroyl-3'-isovalerate and, using the same acyl donor, to form sucrose-3-(2-methyl)butyryl-4-isovaleroyl-1'-isovaleroyl-3'-isovalerate from sucrose-3-(2-methyl)butyryl-4-isovaleroyl-3'-isovalerate.
   enzyme: sucrose 3-(2-methyl)butyryl-4-isovaleroyl-3'-isovaleroyltransferase, encoded by ASAT3-P; evidence: PMID 25862303. Note: A number of ASAT3-like genes have been identified in the genome of Solanum habrochaites in various accessions assumed to be responsible for giving rise to a multitude of acylsucroses with diverse acylation of the furanose moiety of the sucrose backbone [PMID 23054567, 25862303]. The accession 2098 of Solanum habrochaites expressed a ASAT3 gene which fell in a gene cluster of a phylogenetic tree characterized by primarily pyranose (P) acylation, but was also able to decorate the furanose (F) moiety in the diverse acylsucroses found in this species. The molecular function of the ASAT3-P gene encoding protein was investigated in vitro with recombinant enzyme purified from the heterologous host E. coli. It could be shown that ASAT3-P was able to acylate the 2-position of the pyranose ring of sucrose-4-isovalerate using isovaleryl-CoA as acyl donor forming sucrose-2,4-diisovalerate in the process. Furthermore, it appears that the ASAT3-P enzyme expresses probably an double activity by subsequent acylation of sucrose-3-(2-methyl)butyryl-4-isovalerate with isovaleryl-CoA generating sucrose-3-(2-methyl)butyryl-4-isovaleroyl-3'-isovalerate and, using the same acyl donor, to form sucrose-3-(2-methyl)butyryl-4-isovaleroyl-1'-isovaleroyl-3'-isovalerate from sucrose-3-(2-methyl)butyryl-4-isovaleroyl-3'-isovalerate.
   enzyme: sucrose 3-(2-methyl)butyryl-4-isovaleroyl-3'-isovaleroyltransferase, encoded by ASAT3-F; evidence: PMID 25862303. Note: The genome of Solanum habrochaites contains multiple ASAT3-like proteins in various accessions of this species which is assumed to be responsible for giving rise to the observed diversity of acylsucroses with respect to the acyl decoration of furanose [PMID 23054567, 25862303]. The accession 2861 of Solanum habrochaites expressed two ASAT3 genes, one which fell in a gene cluster of a phylogenetic tree characterized by primarily pyranose (P) acylation, i.e. ASAT3-P and one (ASAT3-F) which was able to decorate the furanose (F) moiety in the diverse acylsucroses found in this species. The molecular function of the ASAT3-F gene encoding protein from the Solanum habrochaites 2861 accession was investigated in vitro with recombinant enzyme purified from the heterologous host E. coli. It could be shown that ASAT3-F was able to acylate the furanose 3'-position of sucrose-3-(2-methyl)butyryl-4-isovalerate using isovaleryl-CoA as acyl donor forming sucrose-3-(2-methyl)butyryl-4-isovaleroyl-3'-isovalerate in the process.
   enzyme: sucrose 3-(2-methyl)butyryl-4-isovaleroyl-3'-isovaleroyltransferase, encoded by ASAT3-F; evidence: PMID 25862303. Note: A number of ASAT3-like genes have been identified in the genome of Solanum habrochaites in various accessions indicating that the encoded acyltransferases are responsible for the diversity of acylsucroses with a broad scope of acylation pattern in the furanose moiety of the sucrose backbone [PMID 23054567, 25862303]. The accession 1777 of Solanum habrochaites expressed two ASAT3 genes, one which fell in a gene cluster of a phylogenetic tree characterized by primarily pyranose (P) acylation, i.e. ASAT3-P and one (ASAT3-F) which was able to decorate the furanose (F) moiety in the diverse acylsucroses found in this species. The molecular function of the ASAT3-F gene encoding protein was investigated in in vitro assays with recombinant enzyme purified from the heterologous host E. coli. It could be shown that ASAT3-F was able to acylate the furanose 3'-position of sucrose-3-(2-methyl)butyryl-4-isovalerate using isovaleryl-CoA as acyl donor forming sucrose-3-(2-methyl)butyryl-4-isovaleroyl-3'-isovalerate in the process. Furthermore, the ASAT3-F encoded protein of the accession 1777 also utilized lauroyl-CoA as acyl donor and fenerated sucrose-3-(2-methyl)butyryl-4-isovaleroyl-3'-laurate from sucrose-3-(2-methyl)butyryl-4-isovalerate. The ASAT3-F encoded protein from Solanum habrochaites accession 1777 was substrate inhibited by lauroyl-CoA (Ki = 5.5 uM) whereas isovaleryl-CoA did not inhibit the respective acylation reaction.
   enzyme: sucrose 3-(2-methyl)butyryl-4-isovaleroyl-3'-isovaleroyltransferase, encoded by ASAT3-F; inhibited by 3-methylbutanoyl-CoA; evidence: PMID 25862303. Note: The genome of Solanum habrochaites has been shown to contain a number of ASAT3-like proteins in various accessions of this species which most likely contributes to the observed diversity of acylsucroses, which is especially manifested in the acyl decoration of furanose moiety of the sucrose scaffold [PMID 23054567, 25862303]. The accession 1731 of Solanum habrochaites expressed two ASAT3 genes, one which fell in a gene cluster of a phylogenetic tree characterized by primarily pyranose (P) acylation, i.e. ASAT3-P and one (ASAT3-F) which was responsible for acylating the furanose (F) moiety in the diverse acylsucroses found in this species. The molecular function of the ASAT3-F gene encoding protein from the Solanum habrochaites 1731 accession was characterized in in vitro assays. The ASAT3-F gene was expressed in E. coli, purified and subjected to biochemical assays to determine substrate specificity. It could be shown that ASAT3-F was able to both acylate the furanose 3'-position of the pyranose ring of sucrose-3-(2-methyl)butyryl-4-isovalerate with either isovaleryl-CoA as acyl donor forming sucrose-3-(2-methyl)butyryl-4-isovaleroyl-3'-isovalerate, or lauroyl-CoA generating sucrose-3-(2-methyl)butyryl-4-isovaleroyl-3'-laurate in the process. The ASAT3-F encoded protein from Solanum habrochaites accession 1731 was substrate inhibited by both lauroyl-CoA (Ki = 5.2 uM) and isovaleryl-CoA (Ki = 250 uM).
[diacylsucrose biosynthesis (Solanum)]
12. 4-(3-methylbutanoyl)sucrose + 2-methylbutanoyl-CoA => 3-(2-methylbutanoyl)-4-(3-methylbutanoyl)sucrose + coenzyme A (EC 2.3.1; RXN18C3-31)
   enzyme: sucrose 4-isovalerate-3-O-2-methyl-butyryltransferase [Solanum pennellii], encoded by ASAT2; evidence: PMID 16616872, 26715757. Note: Using an genomic approach potential acyltransferases of the BAHD family have been identified in the genome of Solanum lycopsersicum presumed to be able decorating the backbone of sucrose. The orthologous gene to the Solanum lycopersicum ASAT2 encoded acyltransferase in Solanum pennellii, also referred to as ASAT2, has an amino acid identity of 95.1% to ASAT2 from Solanum lycopersicum. However, the acyltransferase ASAT2 from Solanum penellii exhibited only very low catalytic activities with sucrose-4-isovalerate and the various acyl-CoA's such as isovaleryl-CoA, isobutanoyl-CoA, 2-methylbutanoyl-CoA, decanoyl-CoA and lauroyl-CoA to form the respective sucrose-3,4-diisovalerate, sucrose-3-isobutanoyl-4-isovalerate, sucrose-3-decanoyl-4-isovalerate, sucrose-3-lauroyl-4-isovalerate and sucrose-3-(2-methyl)butyryl-4-isovalerate. Transgenic plant experiments crossing ASAT2 mutants, the Solanum pennellii ASAT2 and the ASAT2 gene of Solanum lycopersicum revealed the recessive nature of ASAT2 in Solanum pennellii. Nevertheless, mRNA of ASAT2 accumulates in I/IV-trichomes of Solanum pennellii showing the high expression of the respective ASAT2.
   enzyme: sucrose 4-isovalerate-3-O-2-methyl-butyryltransferase [Solanum lycopersicum], encoded by ASAT2; evidence: PMID 16616872, 26715757. Note: 92 genes presumably encoding for acyltransferases of the BAHD family have been identified in the genome of Solanum lycopsersicum potentially able to decorate the backbone of sucrose. Those specialized acylsucrose metabolites are found in abundance in trichomes of members of the Solanaceae family. Strong candidate genes have been silenced in RNAi transformed Solanum lycopersicum plants. The subsequent metabolic profiling revealed that the ASAT2 encoded protein from Solanum lycopsersicum was able to use monoacylated metabolites produced by the ASAT1 encoded acyltransferase, to utilize various acyl-CoA's for further acylation. The ASAT2 encoded protein was heterologously expressed in E. coli, purified to homogeneity and subjected to biochemical assays to determine catalytic properties and substrate specificities. Using the recombinant ASAT2 acyltransferase of Solanum lycopersicum and sucrose-4-isovalerate as substrate demonstrated the ability of the enzyme to efficiently use short and long chain acyl-CoA's. With the exception of the acyl donor isovaleryl-CoA which only generated negligible amounts of sucrose-3,4-diisovalerate, the ASAT2 encoded acyltransferase readily acylated the 3-position of the pyranose moiety of sucrose-4-isovalerate and formed sucrose-3-isobutanoyl-4-isovalerate with isobutanoyl-CoA, sucrose-3-decanoyl-4-isovalerate with 2-methylbutanoyl-CoA, sucrose-3-lauroyl-4-isovalerate with decanoyl-CoA and sucrose-3-(2-methyl)butyryl-4-isovalerate with lauroyl-CoA. As previously shown for ASAT1, the ASAT2 encoded protein was also inhibited by increasing concentration of the long-chain acyl-CoA lauroyl-CoA. In addition, functional complementation of introgression mutants with the ASAT2 gene restored the metabolic profile of Solanum lycopsersicum and confirmed the function of the ASAT2 encoded protein as 3-O-acyltransferase participating in the biosynthesis of a variety of oligo-acylsucroses. The function of the ASAT2 encoded acyltransferase was also shown in an in vitro experiment where all four acyltransferases (ASAT1-4) are in the mix and act simultaneously on sucrose and various acyl-CoA's producing the main acylsucrose metabolites found in Solanum lycopersicum. The substrate specificity of the ASAT2 enzyme has been shown to be dependent on two amino acid residues in the vicinity of the putative acyl-CoA-binding pocket, i.e. Val/Phe408 which strongly determined whether or not isovaleryl-CoA is used as acyl donor and Leu43 which governed the use of 2-methylbutanoyl-CoA as acyl donor. The mRNA of ASAT2 has been shown by to accumulate in the I/IV-trichomes, the presumed place of production of acylsugars in Solanum lycopersicum. The tip cells of I/IV-trichomes also highly expressed GFP (green fluorescent protein)-β-glucuronidase (GFP-GUS) reporter genes associated with ASAT2 confirming the cellular location of the enzyme.
13. 4-(3-methylbutanoyl)sucrose + lauroyl-CoA => 3-dodecanoyl-4-(3-methylbutanoyl)sucrose + coenzyme A (EC 2.3.1; RXN18C3-33)
   enzyme: sucrose 4-isovalerate-3-O-lauroyltransferase [Solanum pennellii], encoded by ASAT2; evidence: PMID 16616872, 26715757. Note: Using an genomic approach potential acyltransferases of the BAHD family have been identified in the genome of Solanum lycopsersicum presumed to be able decorating the backbone of sucrose. The orthologous gene to the Solanum lycopersicum ASAT2 encoded acyltransferase in Solanum pennellii, also referred to as ASAT2, has an amino acid identity of 95.1% to ASAT2 from Solanum lycopersicum. However, the acyltransferase ASAT2 from Solanum penellii exhibited only very low catalytic activities with sucrose-4-isovalerate and the various acyl-CoA's such as isovaleryl-CoA, isobutanoyl-CoA, 2-methylbutanoyl-CoA, decanoyl-CoA and lauroyl-CoA to form the respective sucrose-3,4-diisovalerate, sucrose-3-isobutanoyl-4-isovalerate, sucrose-3-decanoyl-4-isovalerate, sucrose-3-lauroyl-4-isovalerate and sucrose-3-(2-methyl)butyryl-4-isovalerate. Transgenic plant experiments crossing ASAT2 mutants, the Solanum pennellii ASAT2 and the ASAT2 gene of Solanum lycopersicum revealed the recessive nature of ASAT2 in Solanum pennellii. Nevertheless, mRNA of ASAT2 accumulates in I/IV-trichomes of Solanum pennellii showing the high expression of the respective ASAT2.
   enzyme: sucrose 4-isovalerate-3-O-lauroyltransferase [Solanum lycopersicum], encoded by ASAT2; inhibited by lauroyl-CoA; evidence: PMID 16616872, 26715757. Note: 92 genes presumably encoding for acyltransferases of the BAHD family have been identified in the genome of Solanum lycopsersicum potentially able to decorate the backbone of sucrose. Those specialized acylsucrose metabolites are found in abundance in trichomes of members of the Solanaceae family. Strong candidate genes have been silenced in RNAi transformed Solanum lycopersicum plants. The subsequent metabolic profiling revealed that the ASAT2 encoded protein from Solanum lycopsersicum was able to use monoacylated metabolites produced by the ASAT1 encoded acyltransferase, to utilize various acyl-CoA's for further acylation. The ASAT2 encoded protein was heterologously expressed in E. coli, purified to homogeneity and subjected to biochemical assays to determine catalytic properties and substrate specificities. Using the recombinant ASAT2 acyltransferase of Solanum lycopersicum and sucrose-4-isovalerate as substrate demonstrated the ability of the enzyme to efficiently use short and long chain acyl-CoA's. With the exception of the acyl donor isovaleryl-CoA which only generated negligible amounts of sucrose-3,4-diisovalerate, the ASAT2 encoded acyltransferase readily acylated the 3-position of the pyranose moiety of sucrose-4-isovalerate and formed sucrose-3-isobutanoyl-4-isovalerate with isobutanoyl-CoA, sucrose-3-decanoyl-4-isovalerate with 2-methylbutanoyl-CoA, sucrose-3-lauroyl-4-isovalerate with decanoyl-CoA and sucrose-3-(2-methyl)butyryl-4-isovalerate with lauroyl-CoA. As previously shown for ASAT1, the ASAT2 encoded protein was also inhibited by increasing concentration of the long-chain acyl-CoA lauroyl-CoA. In addition, functional complementation of introgression mutants with the ASAT2 gene restored the metabolic profile of Solanum lycopsersicum and confirmed the function of the ASAT2 encoded protein as 3-O-acyltransferase participating in the biosynthesis of a variety of oligo-acylsucroses. The function of the ASAT2 encoded acyltransferase was also shown in an in vitro experiment where all four acyltransferases (ASAT1-4) are in the mix and act simultaneously on sucrose and various acyl-CoA's producing the main acylsucrose metabolites found in Solanum lycopersicum. The substrate specificity of the ASAT2 enzyme has been shown to be dependent on two amino acid residues in the vicinity of the putative acyl-CoA-binding pocket, i.e. Val/Phe408 which strongly determined whether or not isovaleryl-CoA is used as acyl donor and Leu43 which governed the use of 2-methylbutanoyl-CoA as acyl donor. The mRNA of ASAT2 has been shown by to accumulate in the I/IV-trichomes, the presumed place of production of acylsugars in Solanum lycopersicum. The tip cells of I/IV-trichomes also highly expressed GFP (green fluorescent protein)-β-glucuronidase (GFP-GUS) reporter genes associated with ASAT2 confirming the cellular location of the enzyme.
14. 4-(3-methylbutanoyl)sucrose + decanoyl-CoA => 3-decanoyl-4-(3-methylbutanoyl)sucrose + coenzyme A (EC 2.3.1; RXN18C3-32)
   enzyme: sucrose 4-isovalerate-3-O-decanoyltransferase [Solanum pennellii], encoded by ASAT2; evidence: PMID 16616872, 26715757. Note: Using an genomic approach potential acyltransferases of the BAHD family have been identified in the genome of Solanum lycopsersicum presumed to be able decorating the backbone of sucrose. The orthologous gene to the Solanum lycopersicum ASAT2 encoded acyltransferase in Solanum pennellii, also referred to as ASAT2, has an amino acid identity of 95.1% to ASAT2 from Solanum lycopersicum. However, the acyltransferase ASAT2 from Solanum penellii exhibited only very low catalytic activities with sucrose-4-isovalerate and the various acyl-CoA's such as isovaleryl-CoA, isobutanoyl-CoA, 2-methylbutanoyl-CoA, decanoyl-CoA and lauroyl-CoA to form the respective sucrose-3,4-diisovalerate, sucrose-3-isobutanoyl-4-isovalerate, sucrose-3-decanoyl-4-isovalerate, sucrose-3-lauroyl-4-isovalerate and sucrose-3-(2-methyl)butyryl-4-isovalerate. Transgenic plant experiments crossing ASAT2 mutants, the Solanum pennellii ASAT2 and the ASAT2 gene of Solanum lycopersicum revealed the recessive nature of ASAT2 in Solanum pennellii. Nevertheless, mRNA of ASAT2 accumulates in I/IV-trichomes of Solanum pennellii showing the high expression of the respective ASAT2.
   enzyme: sucrose 4-isovalerate-3-O-decanoyltransferase [Solanum lycopersicum], encoded by ASAT2; evidence: PMID 16616872, 26715757. Note: 92 genes presumably encoding for acyltransferases of the BAHD family have been identified in the genome of Solanum lycopsersicum potentially able to decorate the backbone of sucrose. Those specialized acylsucrose metabolites are found in abundance in trichomes of members of the Solanaceae family. Strong candidate genes have been silenced in RNAi transformed Solanum lycopersicum plants. The subsequent metabolic profiling revealed that the ASAT2 encoded protein from Solanum lycopsersicum was able to use monoacylated metabolites produced by the ASAT1 encoded acyltransferase, to utilize various acyl-CoA's for further acylation. The ASAT2 encoded protein was heterologously expressed in E. coli, purified to homogeneity and subjected to biochemical assays to determine catalytic properties and substrate specificities. Using the recombinant ASAT2 acyltransferase of Solanum lycopersicum and sucrose-4-isovalerate as substrate demonstrated the ability of the enzyme to efficiently use short and long chain acyl-CoA's. With the exception of the acyl donor isovaleryl-CoA which only generated negligible amounts of sucrose-3,4-diisovalerate, the ASAT2 encoded acyltransferase readily acylated the 3-position of the pyranose moiety of sucrose-4-isovalerate and formed sucrose-3-isobutanoyl-4-isovalerate with isobutanoyl-CoA, sucrose-3-decanoyl-4-isovalerate with 2-methylbutanoyl-CoA, sucrose-3-lauroyl-4-isovalerate with decanoyl-CoA and sucrose-3-(2-methyl)butyryl-4-isovalerate with lauroyl-CoA. As previously shown for ASAT1, the ASAT2 encoded protein was also inhibited by increasing concentration of the long-chain acyl-CoA lauroyl-CoA. In addition, functional complementation of introgression mutants with the ASAT2 gene restored the metabolic profile of Solanum lycopsersicum and confirmed the function of the ASAT2 encoded protein as 3-O-acyltransferase participating in the biosynthesis of a variety of oligo-acylsucroses. The function of the ASAT2 encoded acyltransferase was also shown in an in vitro experiment where all four acyltransferases (ASAT1-4) are in the mix and act simultaneously on sucrose and various acyl-CoA's producing the main acylsucrose metabolites found in Solanum lycopersicum. The substrate specificity of the ASAT2 enzyme has been shown to be dependent on two amino acid residues in the vicinity of the putative acyl-CoA-binding pocket, i.e. Val/Phe408 which strongly determined whether or not isovaleryl-CoA is used as acyl donor and Leu43 which governed the use of 2-methylbutanoyl-CoA as acyl donor. The mRNA of ASAT2 has been shown by to accumulate in the I/IV-trichomes, the presumed place of production of acylsugars in Solanum lycopersicum. The tip cells of I/IV-trichomes also highly expressed GFP (green fluorescent protein)-β-glucuronidase (GFP-GUS) reporter genes associated with ASAT2 confirming the cellular location of the enzyme.
15. 4-(3-methylbutanoyl)sucrose + 3-methylbutanoyl-CoA => 3,4-di(3-methylbutanoyl)sucrose + coenzyme A (EC 2.3.1; RXN18C3-30)
   enzyme: sucrose 4-isovalerate-3-O-isovaleryltransferase [Solanum pennellii], encoded by ASAT2; evidence: PMID 16616872, 26715757. Note: Using an genomic approach potential acyltransferases of the BAHD family have been identified in the genome of Solanum lycopsersicum presumed to be able decorating the backbone of sucrose. The orthologous gene to the Solanum lycopersicum ASAT2 encoded acyltransferase in Solanum pennellii, also referred to as ASAT2, has an amino acid identity of 95.1% to ASAT2 from Solanum lycopersicum. However, the acyltransferase ASAT2 from Solanum penellii exhibited only very low catalytic activities with sucrose-4-isovalerate and the various acyl-CoA's such as isovaleryl-CoA, isobutanoyl-CoA, 2-methylbutanoyl-CoA, decanoyl-CoA and lauroyl-CoA to form the respective sucrose-3,4-diisovalerate, sucrose-3-isobutanoyl-4-isovalerate, sucrose-3-decanoyl-4-isovalerate, sucrose-3-lauroyl-4-isovalerate and sucrose-3-(2-methyl)butyryl-4-isovalerate. Transgenic plant experiments crossing ASAT2 mutants, the Solanum pennellii ASAT2 and the ASAT2 gene of Solanum lycopersicum revealed the recessive nature of ASAT2 in Solanum pennellii. Nevertheless, mRNA of ASAT2 accumulates in I/IV-trichomes of Solanum pennellii showing the high expression of the respective ASAT2.
   enzyme: sucrose 4-isovalerate-3-O-isovaleryltransferase [Solanum lycopersicum], encoded by ASAT2; evidence: PMID 16616872, 26715757. Note: 92 genes presumably encoding for acyltransferases of the BAHD family have been identified in the genome of Solanum lycopsersicum potentially able to decorate the backbone of sucrose. Those specialized acylsucrose metabolites are found in abundance in trichomes of members of the Solanaceae family. Strong candidate genes have been silenced in RNAi transformed Solanum lycopersicum plants. The subsequent metabolic profiling revealed that the ASAT2 encoded protein from Solanum lycopsersicum was able to use monoacylated metabolites produced by the ASAT1 encoded acyltransferase, to utilize various acyl-CoA's for further acylation. The ASAT2 encoded protein was heterologously expressed in E. coli, purified to homogeneity and subjected to biochemical assays to determine catalytic properties and substrate specificities. Using the recombinant ASAT2 acyltransferase of Solanum lycopersicum and sucrose-4-isovalerate as substrate demonstrated the ability of the enzyme to efficiently use short and long chain acyl-CoA's. With the exception of the acyl donor isovaleryl-CoA which only generated negligible amounts of sucrose-3,4-diisovalerate, the ASAT2 encoded acyltransferase readily acylated the 3-position of the pyranose moiety of sucrose-4-isovalerate and formed sucrose-3-isobutanoyl-4-isovalerate with isobutanoyl-CoA, sucrose-3-decanoyl-4-isovalerate with 2-methylbutanoyl-CoA, sucrose-3-lauroyl-4-isovalerate with decanoyl-CoA and sucrose-3-(2-methyl)butyryl-4-isovalerate with lauroyl-CoA. As previously shown for ASAT1, the ASAT2 encoded protein was also inhibited by increasing concentration of the long-chain acyl-CoA lauroyl-CoA. In addition, functional complementation of introgression mutants with the ASAT2 gene restored the metabolic profile of Solanum lycopsersicum and confirmed the function of the ASAT2 encoded protein as 3-O-acyltransferase participating in the biosynthesis of a variety of oligo-acylsucroses. The function of the ASAT2 encoded acyltransferase was also shown in an in vitro experiment where all four acyltransferases (ASAT1-4) are in the mix and act simultaneously on sucrose and various acyl-CoA's producing the main acylsucrose metabolites found in Solanum lycopersicum. The substrate specificity of the ASAT2 enzyme has been shown to be dependent on two amino acid residues in the vicinity of the putative acyl-CoA-binding pocket, i.e. Val/Phe408 which strongly determined whether or not isovaleryl-CoA is used as acyl donor and Leu43 which governed the use of 2-methylbutanoyl-CoA as acyl donor. The mRNA of ASAT2 has been shown by to accumulate in the I/IV-trichomes, the presumed place of production of acylsugars in Solanum lycopersicum. The tip cells of I/IV-trichomes also highly expressed GFP (green fluorescent protein)-β-glucuronidase (GFP-GUS) reporter genes associated with ASAT2 confirming the cellular location of the enzyme.
